Relations of Homo sapiens FIRRM in Comparative Toxicogenomics Database, through Pathway Commons

FIRRM is affected by (-)-epigallocatechin 3-gallate [PMID 22079256]; Dasatinib [PMID 20579391]; Enterolactone [PMID 19167446]; FR900359 [PMID 37730182]; Lasiocarpine [PMID 32234424]; Resveratrol [PMID 19167446]; acrolein [PMID 32699268]; all-trans-retinoic acid [PMID 23830798, 33167477]; alpha-pinene [PMID 32699268]; azathioprine [PMID 22623647]; benzo[a]pyrene [PMID 32234424]; benzo[a]pyrene diol epoxide I [PMID 20382639]; bisphenol A [PMID 29275510]; bisphenol F [PMID 31601247]; calcitriol [PMID 21592394]; carbamazepine [PMID 25979313]; cisplatin [PMID 27392435]; copper(II) sulfate [PMID 19549813]; coumestrol [PMID 19167446]; cyclosporin A [PMID 20106945, 21632981, 25562108]; deguelin [PMID 33512557]; dicrotophos [PMID 28302478]; methyl methanesulfonate [PMID 23649840]; ozone [PMID 32699268]; perfluorooctanoic acid [PMID 36326898].
FIRRM is affected by phenethyl isothiocyanate [PMID 26678675]; potassium chromate [PMID 22079256]; sunitinib [PMID 31533062]; testosterone [PMID 21592394]; valproic acid [PMID 23179753, 27188386]; volatile organic compound [PMID 32699268].